Organism: Oleidesulfovibrio alaskensis (strain ATCC BAA-1058 / DSM 17464 / G20) (Desulfovibrio alaskensis)

Sub-pathway: L-seryl-tRNA(Sec) from L-serine and tRNA(Sec)
Step 1 of 1: Serine--tRNA ligase, gene serS (Dde_0196), UniProt Q316Z9, EC 6.1.1.11
  tRNA(Ser) + L-serine + ATP = L-seryl-tRNA(Ser) + AMP + diphosphate + H(+) [RHEA:12292]
  tRNA(Sec) + L-serine + ATP = L-seryl-tRNA(Sec) + AMP + diphosphate + H(+) [RHEA:42580]
  Location: Cytoplasm
  Function: Catalyzes the attachment of serine to tRNA(Ser). Is also able to aminoacylate tRNA(Sec) with serine, to form the misacylated tRNA L-seryl-tRNA(Sec), which will be further converted into selenocysteinyl-tRNA(Sec).
  Evidence for the pathway: by sequence model

Pathway: selenocysteinyl-tRNA(Sec) biosynthesis (aminoacyl-trna biosynthesis) in Oleidesulfovibrio alaskensis (strain ATCC BAA-1058 / DSM 17464 / G20) (Desulfovibrio alaskensis).
